SynGO synapse annotation of CACNG5
Organism: Homo sapiens
Type: Gene Ontology causal activity model
Rationale: TARP γ-5 is an integral membrane protein belonging to the type II family of TARPs. Fig.1: TARP γ-5 is shown to interact with AMPARs Fig.2: "γ-5 Modulates GluR2 but Not GluR1 Homomeric AMPA Receptors" (HEK cells) Fig.3: "Subunit-Specific Modulation of GluR Homomers by Type II TARPs" (HEK cells) Fig.4: "γ-5 Accelerates Deactivation and Both Accelerates and Enhances the Extent of Desensitization of GluR2iR-Containing AMPA Receptors" (HEK cells+ correlation of expression level and native AMPAR properties) Fig.5: "γ-5 Lowers the Affinity of Glutamate on GluR2R-Containing AMPA Receptors" (HEK cells+ correlation of expression level and native AMPAR properties) Fig.7: "γ-5 Preferentially Regulates AMPA Receptor Heteromers Composed of GluR2/3 Subunits" (HEK cells) Fig.8: "Transfection of γ-5 into Neuronal AMPA Receptors Modifies Their Gating Properties" (dissociated cerebral cortex neurons). Experimental description: Biochemical fractionation: rat olfactory bulb; Sprague-Dawley 12/2/2018 Pim - Overexpressed protein is of human species. Authors were contacted (dd. 12/2/2018, [e-mail address]). Authors answered: "Dear Pim van Nierop, I am sending the TARP γ-5 information on behalf of Dr. Bredt. The species of the cDNA used in the publication is human. Please let us know if we could do more. Best wishes, Aki"

Annotated activities:
1. activity of CACNG5 [cell-based assay, direct assay, electrophysiology assay, over expression analysis: PMID 18817736]
   part of: obsolete regulation of postsynaptic neurotransmitter receptor activity (occurs in glutamatergic synapse (part of olfactory bulb)) [PMID 18817736]

Gene products: CACNG5